ModelSEED biochemistry: EC 2.1.1 (part 2 of 8)

920 reactions.

RXN0-6950.c (rxn26465): S-Adenosyl-L-methionine + 23S-rRNA-guanine-2069 <=> S-Adenosyl-homocysteine + 23S-rRNA-N7-methylguanine-2069. EC 2.1.1.-, 2.1.1.264; MetaCyc RXN0-6950
alpha-meroacyl-AMP transferase (rxn26579): H+ + CPD1G-124 + 2-carboxyl-cerotoyl-CoA <=> CoA + AMP + 2-carboxyl-cerotoyl-pks13 + alpha-meroacyl-pks13. EC 2.1.1.-; MetaCyc RXN1G-181; not balanced as written (MI:R:2|CI:-2)
cis,cis-delta19-37-C56:2-[acp] reductase (rxn26597): a cis,cis-delta19-37-C56:2-[acp] <=> a cis-delta19-37-hydroxy-38-methyl-C57:1-[acp]. EC 2.1.1.-; MetaCyc RXN1G-2527; not balanced as written (MI:C:1/H:4/O:1)
cis-delta19-37-hydroxy-38-methyl-C57:1-[acp] reductase (rxn26598): a cis-delta19-37-hydroxy-38-methyl-C57:1-[acp] <=> a cis-methoxy-C59-meroacyl-[acp]. EC 2.1.1.-; MetaCyc RXN1G-2544; not balanced as written (MI:C:2/H:4)
trans-methoxy-meroacyl-AMP transferase (rxn26614): CPD1G-252 + 2-carboxyl-cerotoyl-CoA <=> CoA + AMP + 2-carboxyl-cerotoyl-pks13 + trans-methoxy-meroacyl-pks13. EC 2.1.1.-; MetaCyc RXN1G-295; not balanced as written (CPDFORMERROR)
cis-keto-meroacyl-AMP transferase (rxn26615): H+ + 2-carboxyl-cerotoyl-CoA + CPD1G-360 <=> CoA + AMP + 2-carboxyl-cerotoyl-pks13 + cis-keto-meroacyl-pks13. EC 2.1.1.-; MetaCyc RXN1G-296; not balanced as written (MI:R:2|CI:-2)
trans-keto-meroacyl-AMP transferase (rxn26616): 2-carboxyl-cerotoyl-CoA + CPD1G-408 <=> CoA + AMP + 2-carboxyl-cerotoyl-pks13 + trans-keto-meroacyl-pks13. EC 2.1.1.-; MetaCyc RXN1G-297; not balanced as written (CPDFORMERROR)
cis-delta19-37-hydroxy-38-methyl-C57:1-[acp] reductase (rxn26624): a cis-delta19-37-hydroxy-38-methyl-C57:1-[acp] <=> a trans-delta18-37-hydroxy-38-methyl-C58:1-[acp]. EC 2.1.1.-; MetaCyc RXN1G-3232; not balanced as written (MI:C:1/H:2)
cis,cis-delta21,39-C58:2-[acp] reductase (rxn26633): a cis,cis-delta21,39-C58:2-[acp] <=> a cis-delta21-39-hydroxy-40-methyl-C59:1-[acp]. EC 2.1.1.-; MetaCyc RXN1G-3613; not balanced as written (MI:C:1/H:4/O:1)
cis-delta21-39-hydroxy-40-methyl-C59:1-[acp] reductase (rxn26636): a cis-delta21-39-hydroxy-40-methyl-C59:1-[acp] <=> a cis-keto-C60-meroacyl-[acp]. EC 2.1.1.-; MetaCyc RXN1G-3641; not balanced as written (MI:C:1)
cis-delta21-39-hydroxy-40-methyl-C59:1-[acp] synthase (rxn26637): a cis-delta21-39-hydroxy-40-methyl-C59:1-[acp] <=> a trans-delta20-39-hydroxy-40-methyl-C60:1-[acp]. EC 2.1.1.-; MetaCyc RXN1G-3660; not balanced as written (MI:C:1/H:2)
trans-delta20-39-hydroxy-40-methyl-C60:1-[acp] reductase (rxn26638): a trans-delta20-39-hydroxy-40-methyl-C60:1-[acp] <=> 2 H+ + a trans-keto-C61-meroacyl-[acp]. EC 2.1.1.-; MetaCyc RXN1G-3667; not balanced as written (CI:2)
cis,cis-delta19,31-C50:2-[acp] reductase (rxn26659): a cis,cis-delta19,31-C50:2-[acp] <=> a C52-alpha-meroacyl-[acp]. EC 2.1.1.-; MetaCyc RXN1G-45; not balanced as written (MI:C:2/H:4)
alpha-meroacyl transferase (rxn26680): alpha-meroacyl-pks13 <=> alpha-meroacyl-pks13-ks. EC 2.1.1.-; MetaCyc RXN1G-576; not balanced as written (CPDFORMERROR)
cis-methoxy-meroacyl transferase (rxn26694): cis-methoxy-meroacyl-pks13 <=> cis-methoxy-meroacyl-pks13-ks. EC 2.1.1.-; MetaCyc RXN1G-697; not balanced as written (CPDFORMERROR)
trans-methoxy-meroacyl transferase (rxn26708): trans-methoxy-meroacyl-pks13 <=> trans-methoxy-meroacyl-pks13-ks. EC 2.1.1.-; MetaCyc RXN1G-865; not balanced as written (CPDFORMERROR)
cis-keto-meroacyl-transferase (rxn26709): cis-keto-meroacyl-pks13 <=> cis-keto-meroacyl-pks13-ks. EC 2.1.1.-; MetaCyc RXN1G-866; not balanced as written (CPDFORMERROR)
trans-keto-meroacyl transferase (rxn26710): trans-keto-meroacyl-pks13 <=> trans-keto-meroacyl-pks13-ks. EC 2.1.1.-; MetaCyc RXN1G-867; not balanced as written (CPDFORMERROR)
3-oxo-C78-alpha-mycolate synthase (rxn26714): 2-carboxyl-cerotoyl-pks13 + alpha-meroacyl-pks13-ks <=> CO2 + 3-oxo-C78-alpha-mycolate-pks13. EC 2.1.1.-; MetaCyc RXN1G-886; not balanced as written (CPDFORMERROR)
3-oxo-C85-cis-methoxy-mycolate-synthase (rxn26715): 2-carboxyl-cerotoyl-pks13 + cis-methoxy-meroacyl-pks13-ks <=> CO2 + 3-oxo-C85-cis-methoxy-mycolate-pks13. EC 2.1.1.-; MetaCyc RXN1G-887; not balanced as written (CPDFORMERROR)
3-oxo-C86-trans-methoxy-mycolate-synthase (rxn26716): 2-carboxyl-cerotoyl-pks13 + trans-methoxy-meroacyl-pks13-ks <=> CO2 + 3-oxo-C86-trans-methoxy-mycolate-pks13. EC 2.1.1.-; MetaCyc RXN1G-888; not balanced as written (CPDFORMERROR)
3-oxo-C86-cis-keto-mycolate synthase (rxn26718): 2-carboxyl-cerotoyl-pks13 + cis-keto-meroacyl-pks13-ks <=> CO2 + 3-oxo-C86-cis-keto-mycolate-pks13. EC 2.1.1.-; MetaCyc RXN1G-890; not balanced as written (CPDFORMERROR)
3-oxo-C87-trans-mycolate synthase (rxn26719): 2-carboxyl-cerotoyl-pks13 + trans-keto-meroacyl-pks13-ks <=> CO2 + 3-oxo-C87-trans-keto-mycolate-pks13. EC 2.1.1.-; MetaCyc RXN1G-891; not balanced as written (CPDFORMERROR)
cis-methoxy-meroacyl-AMP transferase (rxn26725): H+ + CPD1G-204 + 2-carboxyl-cerotoyl-CoA <=> CoA + AMP + 2-carboxyl-cerotoyl-pks13 + cis-methoxy-meroacyl-pks13. EC 2.1.1.-; MetaCyc RXN1G-98; not balanced as written (MI:R:2|CI:-2)
CHERTAPM-RXN.c (rxn27759): S-Adenosyl-L-methionine + TAP-GLU <=> S-Adenosyl-homocysteine + TAP-GLUME. EC 2.1.1.-; not balanced as written (CPDFORMERROR)
CHERTARM-RXN.c (rxn27760): S-Adenosyl-L-methionine + TAR-GLU <=> S-Adenosyl-homocysteine + TAR-GLUME. EC 2.1.1.-; not balanced as written (CPDFORMERROR)
CHERTRGM-RXN.c (rxn27761): S-Adenosyl-L-methionine + TRG-GLU <=> S-Adenosyl-homocysteine + TRG-GLUME. EC 2.1.1.-; not balanced as written (CPDFORMERROR)
CHERTSRM-RXN.c (rxn27762): S-Adenosyl-L-methionine + TSR-GLU <=> S-Adenosyl-homocysteine + TSR-GLUME. EC 2.1.1.-; not balanced as written (CPDFORMERROR)
6-methoxy, 4',5,6,7-tetrahydroxyisoflavone 7-O-methyltransferase (rxn28815): S-Adenosyl-L-methionine + 4',5,6,7-tetrahydroxyisoflavone <=> S-Adenosyl-homocysteine + H+ + 7-methoxy, 4',5,6,7-tetrahydroxyisoflavone. EC 2.1.1.-
RXN2GG-5223.c (rxn28817): S-Adenosyl-L-methionine + 4',5,6,7-tetrahydroxyisoflavone <=> S-Adenosyl-homocysteine + H+ + 6-methoxy, 4',5,6,7-tetrahydroxyisoflavone. EC 2.1.1.-
4',2,6,7-tetrahydroxyisoflavone-4'-O-methoxytransferase (rxn28821): S-Adenosyl-L-methionine + 4',2,6,7-tetrahydroxyisoflavone <=> S-Adenosyl-homocysteine + H+ + 4'-methoxy, 2,6,7-trihydroxyisoflavone. EC 2.1.1.-
4'-methoxy, 6,7-dihydroxyisoflavone 7-O-methyltransferase (rxn28823): S-Adenosyl-L-methionine + 4'-methoxy, 6,7-dihydroxyisoflavone <=> S-Adenosyl-homocysteine + H+ + alfalone. EC 2.1.1.-
4'-methoxy, 6,7-dihydroxyisoflavone 6-O-methyltransferase (rxn28824): S-Adenosyl-L-methionine + 4'-methoxy, 6,7-dihydroxyisoflavone <=> S-Adenosyl-homocysteine + 4 H+ + Afrormosin. EC 2.1.1.-; not balanced as written (CI:2)
RXNQT-4155.c (rxn28906): S-Adenosyl-L-methionine + 2-nonaprenyl-6-hydroxyphenol <=> S-Adenosyl-homocysteine + H+ + 2-methoxy-6-(all-trans-nonaprenyl)phenol. EC 2.1.1.-
2.1.1.19-RXN (rxn30572): Tetrahydrofolate + Trimethylsulfonium <=> 5-Methyltetrahydrofolate + CPD-7670. EC 2.1.1.19-; not balanced as written (CPDFORMERROR)
2.1.1.64-RXN (rxn30573): S-Adenosyl-L-methionine + 3-demethylubiquinol-9 <=> S-Adenosyl-homocysteine + 3 H+ + Ubiquinone-9. EC 2.1.1.64-; not balanced as written (CI:2)
protein arginine N-methyltransferase family protein (rxn31239): 3-Hydroxyanthranilate + Activated methyl group <=> 3-Methoxyanthranilate. EC 2.1.1.-; KEGG R02671; also called 3-Hydroxyanthranilate O-methyltransferase; not balanced as written (CPDFORMERROR); obsolete duplicate of rxn06213
protein arginine N-methyltransferase family protein (rxn31248): 8-Methoxykynurenate => Xanthurenate. EC 2.1.1.-; KEGG R03955; not balanced as written (MI:C:1/H:2); obsolete duplicate of rxn02781
RXN-5762 (rxn32884): S-Adenosyl-homocysteine + H+ + N-dimethylethanolamine => S-Adenosyl-L-methionine + N-monomethylethanolamine. EC 2.1.1.-; MetaCyc RXN-5762; obsolete duplicate of rxn24112, rxn32885, rxn32886
RXN-5762 (rxn32885): S-Adenosyl-homocysteine + H+ + N-dimethylethanolamine => S-Adenosyl-L-methionine + N-monomethylethanolamine. EC 2.1.1.-; MetaCyc RXN-5762; obsolete duplicate of rxn24112, rxn32884, rxn32886
RXN-5762 (rxn32886): S-Adenosyl-homocysteine + H+ + N-dimethylethanolamine => S-Adenosyl-L-methionine + N-monomethylethanolamine. EC 2.1.1.-; MetaCyc RXN-5762; obsolete duplicate of rxn24112, rxn32884, rxn32885
RXN-5761 (rxn33090): S-Adenosyl-L-methionine + Aminoethanol <=> S-Adenosyl-homocysteine + H+ + N-monomethylethanolamine. EC 2.1.1.-; MetaCyc RXN-5761; obsolete duplicate of rxn24111, rxn33093, rxn33094
RXN-5761 (rxn33093): S-Adenosyl-L-methionine + Aminoethanol <=> S-Adenosyl-homocysteine + H+ + N-monomethylethanolamine. EC 2.1.1.-; MetaCyc RXN-5761; obsolete duplicate of rxn24111, rxn33090, rxn33094
RXN-5761 (rxn33094): S-Adenosyl-L-methionine + Aminoethanol <=> S-Adenosyl-homocysteine + H+ + N-monomethylethanolamine. EC 2.1.1.-; MetaCyc RXN-5761; obsolete duplicate of rxn24111, rxn33090, rxn33093
S-adenosyl-L-methionine:3-polyprenylcatechol 1-O-methyltransferase; (rxn33220): S-Adenosyl-L-methionine + 3-Polyprenylcatechol <=> S-Adenosyl-homocysteine + H+ + 2-Polyprenyl-6-methoxyphenol. EC 2.1.1.-, 2.1.1.222; KEGG R08769; also called S-adenosyl-L-methionine:2-polyprenyl-6-hydroxyphenol 6-O-methyltransferase; S-adenosyl-L-methionine:2-polyprenyl-6-hydroxyphenol6-O-methyltransferase; S-adenosyl-L-methionine:3-polyprenylcatechol 1-O-methyltransferase; obsolete duplicate of rxn14029
RXN-5763 (rxn33668): S-Adenosyl-homocysteine + H+ + Choline => S-Adenosyl-L-methionine + N-dimethylethanolamine. EC 2.1.1.-; MetaCyc RXN-5763; obsolete duplicate of rxn24113, rxn33669, rxn33670
RXN-5763 (rxn33669): S-Adenosyl-homocysteine + H+ + Choline => S-Adenosyl-L-methionine + N-dimethylethanolamine. EC 2.1.1.-; MetaCyc RXN-5763; obsolete duplicate of rxn24113, rxn33668, rxn33670
RXN-5763 (rxn33670): S-Adenosyl-homocysteine + H+ + Choline => S-Adenosyl-L-methionine + N-dimethylethanolamine. EC 2.1.1.-; MetaCyc RXN-5763; obsolete duplicate of rxn24113, rxn33668, rxn33669
RXN-2542 (rxn33767): S-Adenosyl-L-methionine + 2-methyl-6-phytyl-1,4-benzoquinone <=> S-Adenosyl-homocysteine + H+ + 2,3-dimethyl-6-phytyl-1,4-benzoquinone. EC 2.1.1.-; not balanced as written (CPDFORMERROR)
unnamed reaction (rxn40613): S-Adenosyl-L-methionine + Cephaeline <=> S-Adenosyl-homocysteine + H+ + Emetine. EC 2.1.1.-; MetaCyc RXN-13796
unnamed reaction (rxn41281): S-Adenosyl-L-methionine + CPD-18683 <=> S-Adenosyl-homocysteine + H+ + CPD-18684. EC 2.1.1.M15; MetaCyc RXN-17281
unnamed reaction (rxn41498): S-Adenosyl-L-methionine + 3-Hydroxykynurenine => S-Adenosyl-homocysteine + H+ + 3-hydroxy-4-methyl-L-kynurenine. EC 2.1.1.M26; MetaCyc RXN-17499; Rhea 57340, 57341, 57342, 57343
unnamed reaction (rxn41536): S-Adenosyl-L-methionine + CPD-18680 <=> S-Adenosyl-homocysteine + H+ + CPD-18679. EC 2.1.1.M13; MetaCyc RXN-17277
unnamed reaction (rxn41820): 2 S-Adenosyl-L-methionine + 2-Demethylmenaquinone 8 + Reduced-flavodoxins <=> S-Adenosyl-homocysteine + L-Methionine + 5'-Deoxyadenosine + Oxidized-flavodoxins + 2-demethyl-8-methylmenaquinone-8. EC 2.1.1.gk; MetaCyc RXN-18519; not balanced as written (CI:-2)
unnamed reaction (rxn42037): S-Adenosyl-L-methionine + nocamycin E <=> S-Adenosyl-homocysteine + BU-2313B. EC 2.1.1.go; MetaCyc RXN-19059
unnamed reaction (rxn42437): S-Adenosyl-L-methionine + O-methyl-4-O-[alpha-L-fucopyranosyl-(1->3)-alpha-L-rhamnopyranosyl-(1->3)-2-O-methyl-alpha-L-rhamnopyranosyl]-hydroxybenzoate <=> S-Adenosyl-homocysteine + H+ + O-methyl-4-O-[2-O-methyl-alpha-L-fucopyranosyl-(1->3)-alpha-L-rhamnopyranosyl-(1->3)-2-O-methyl-alpha-L-rhamnopyranosyl]-hydroxybenzoate. EC 2.1.1.M14; MetaCyc RXN-17285
unnamed reaction (rxn42788): S-Adenosyl-L-methionine + 5-methoxy-benzimidazole => S-Adenosyl-homocysteine + H+ + 5-methoxy-6-methylbenzimidazole. EC 2.1.1.M10; MetaCyc RXN-17124
unnamed reaction (rxn43093): S-Adenosyl-L-methionine + CPD-18684 <=> S-Adenosyl-homocysteine + H+ + CPD-18579. EC 2.1.1.M16; MetaCyc RXN-17282
unnamed reaction (rxn43610): S-Adenosyl-L-methionine + Phenolphthiotriol <=> S-Adenosyl-homocysteine + H+ + Phenolphthiocerols. EC 2.1.1.M12; MetaCyc RXN-17241
unnamed reaction (rxn43640): S-Adenosyl-L-methionine + 3-Hydroxy-5-methyl-L-tyrosine <=> S-Adenosyl-homocysteine + H+ + 3-hydroxy-5-methyl-O-methyltyrosine. EC 2.1.1.M6; MetaCyc RXN-16722; Rhea 47752, 47753, 47754, 47755
unnamed reaction (rxn44181): S-Adenosyl-L-methionine + 3-O-acetyl-4'-O-demethylpapaveroxine <=> S-Adenosyl-homocysteine + H+ + 3-O-aceylpapaveroxine. EC 2.1.1.gs; MetaCyc RXN-13810; Rhea 57396, 57397, 57398, 57399
unnamed reaction (rxn44552): S-Adenosyl-L-methionine + welwitindolinone C isothiocyanate <=> S-Adenosyl-homocysteine + H+ + N-methylwelwitindolinone C isothiocyanate. EC 2.1.1.M44; MetaCyc RXN-19292
unnamed reaction (rxn44790): S-Adenosyl-L-methionine + 5-oxyacetylU34-tRNA <=> S-Adenosyl-homocysteine + 5-methoxycarbonylmethoxyU34-tRNA. EC 2.1.1.M28; MetaCyc RXN0-7167
unnamed reaction (rxn45663): S-Adenosyl-L-methionine + 1,4,5-trihydroxy-5-hydroxymethyl-cyclohex-1-en-3-one <=> S-Adenosyl-homocysteine + H+ + (4R,5R)-3,4,5-trihydroxy-5-(hydroxymethyl)-2-methoxycyclohex-2-en-1-one. EC 2.1.1.M22; MetaCyc RXN-17375
unnamed reaction (rxn46863): S-Adenosyl-homocysteine + H+ + chondrochloren B => S-Adenosyl-L-methionine + chondrochloren A. EC 2.1.1.M7; MetaCyc RXN-17065
unnamed reaction (rxn47046): PROT-CYS + a DNA containing Sp methyl phosphotriester <=> H+ + Dialkyl phosphate + Protein-S-methyl-L-cysteine. EC 2.1.1.M37; MetaCyc RXN-17823
unnamed reaction (rxn47093): S-Adenosyl-L-methionine + 5-methoxycarbonylmethoxyU34-tRNA <=> S-Adenosyl-homocysteine + H+ + mcmo5U34m-tRNA. EC 2.1.1.M27; MetaCyc RXN0-7168
unnamed reaction (rxn47161): S-Adenosyl-L-methionine + (-)-thujaplicatin <=> S-Adenosyl-homocysteine + H+ + 5-O-methylthujaplicatin. EC 2.1.1.M19; MetaCyc RXN-16341
unnamed reaction (rxn47266): S-Adenosyl-L-methionine + 1,6-didemethyltoxoflavin <=> S-Adenosyl-homocysteine + 6-demethyltoxoflavin. EC 2.1.1.M46; MetaCyc RXN-19533
unnamed reaction (rxn47363): S-Adenosyl-L-methionine + 4-Hydroxybenzoate <=> S-Adenosyl-homocysteine + 4-hydroxybenzoate methyl ester. EC 2.1.1.M17; MetaCyc RXN-17303
unnamed reaction (rxn47929): S-Adenosyl-L-methionine + 3-hydroxy-D-kynurenine => S-Adenosyl-homocysteine + H+ + 3-hydroxy-4-methyl-D-kynurenine. EC 2.1.1.M8; MetaCyc RXN-17068; Rhea 57344, 57345, 57346, 57347
unnamed reaction (rxn48547): S-Adenosyl-L-methionine + 1H-benzimidazol-5-ol <=> S-Adenosyl-homocysteine + H+ + 5-methoxy-benzimidazole. EC 2.1.1.M9; MetaCyc RXN-17123
S-Adenosyl-L-methionine:nicotinamide N-methyltransferase (rxn00939): S-Adenosyl-L-methionine + Nicotinamide <=> S-Adenosyl-homocysteine + 1-Methylnicotinamide. EC 2.1.1.1; KEGG R01269; MetaCyc NICOTINAMIDE-N-METHYLTRANSFERASE-RXN; BiGG NNMT; Rhea 23884, 23885, 23886, 23887; also called Nicotinamide N-methyltransferase; nicotinamide N-methyltransferase; nicotinamide methyltransferase
S-Adenosyl-L-methionine:guanidinoacetate N-methyltransferase (rxn01373): S-Adenosyl-homocysteine + H+ + Creatine => S-Adenosyl-L-methionine + Glycocyamine. EC 2.1.1.2; KEGG R01883; MetaCyc GUANIDINOACETATE-N-METHYLTRANSFERASE-RXN; Rhea 10656, 10657, 10658, 10659; also called GA methylpherase; S-adenosyl-L-methionine:N-guanidinoacetate methyltransferase; guanidinoacetate N-methyltransferase; guanidinoacetate methyltransferase
Dimethylsulfonioacetate:L-homocysteine S-methyltransferase (rxn02901): Homocysteine + Dimethylsulfonioacetate <=> L-Methionine + H+ + S-Methylthioglycolate. EC 2.1.1.3; KEGG R04153; MetaCyc 2.1.1.3-RXN; Rhea 22788, 22789, 22790, 22791; also called dimethylthetin-homocysteine methyltransferase; thetin-homocysteine S-methyltransferase; thetin-homocysteine methylpherase
S-Adenosyl-L-homocysteine:N-acetylserotonin O-methyltransferase (rxn02244): S-Adenosyl-L-methionine + N-Acetylserotonin <=> S-Adenosyl-homocysteine + H+ + Melatonin. EC 2.1.1.4; KEGG R03130; MetaCyc ACETYLSEROTONIN-O-METHYLTRANSFERASE-RXN; Rhea 15573, 15574, 15575, 15576; also called N-acetylserotonin O-methyltransferase; S-adenosyl-L-methionine:N-acetylserotonin O-methyltransferase; acetylserotonin O-methyltransferase; acetylserotonin methyltransferase
S-Adenosyl-L-methionine:N-acetylserotonin O-methyltransferase (rxn03356): S-Adenosyl-L-methionine + 5-Hydroxyindoleacetate <=> S-Adenosyl-homocysteine + H+ + 5-Methoxyindoleacetate. EC 2.1.1.4; KEGG R04905
Trimethylaminoacetate:L-homosysteine S-methyltransferase (rxn02028): Homocysteine + BET => L-Methionine + Dimethylglycine. EC 2.1.1.5; KEGG R02821; MetaCyc 2.1.1.5-RXN; BiGG BHMT, GLYBTM; Rhea 22336, 22337, 22338, 22339; also called betaine-homocysteine S-methyltransferase; betaine-homocysteine methyltransferase; betaine-homocysteine transmethylase; trimethylammonioacetate:L-homocysteine S-methyltransferase
S-Adenosyl-L-methionine:catechol O-methyltransferase (rxn00596): S-Adenosyl-L-methionine + Catechol <=> S-Adenosyl-homocysteine + H+ + Guaiacol. EC 2.1.1.6; KEGG R00827, R07330; MetaCyc RXN18C3-60; also called catecho O-methyltransferase
S-Adenosyl-L-methionine:catechol O-methyltransferase (rxn01838): S-Adenosyl-L-methionine + Arterenol <=> S-Adenosyl-homocysteine + H+ + L-Normetanephrine. EC 2.1.1.6; KEGG R02534; MetaCyc RXN-10906; also called noradrenaline O-methyltransferase
S-Adenosyl-L-methionine:catechol O-methyltransferase (rxn02088): S-Adenosyl-L-methionine + L-Adrenaline <=> S-Adenosyl-homocysteine + H+ + L-Metanephrine. EC 2.1.1.6; KEGG R02920; MetaCyc RXN-10909; also called adrenaline O-methyltransferase
S-Adenosyl-L-methionine:catechol O-methyltransferase (rxn02994): S-Adenosyl-L-methionine + Dopamine <=> S-Adenosyl-homocysteine + H+ + 3-Methoxytyramine. EC 2.1.1.6; KEGG R04301; MetaCyc RXN6666-7
S-adenosyl-L-methionine:2-Hydroxyestrone O-methyltransferase (rxn03258): S-Adenosyl-L-methionine + 2-Hydroxyestrone <=> S-Adenosyl-homocysteine + H+ + 2-Methoxyestrone. EC 2.1.1.6; KEGG R04762
R04764 (rxn03260): S-Adenosyl-L-methionine + 2-OH-Estradiol <=> S-Adenosyl-homocysteine + H+ + 2-Methoxyestradiol-17beta. EC 2.1.1.6; KEGG R04764; Rhea 53088, 53089, 53090, 53091
S-Adenosyl-L-methionine:catechol O-methyltransferase (rxn03334): S-Adenosyl-L-methionine + 3,4-Dihydroxyphenylethyleneglycol <=> S-Adenosyl-homocysteine + H+ + 3-Methoxy-4-hydroxyphenylethyleneglycol. EC 2.1.1.6; KEGG R04881; MetaCyc RXN-10914; also called 3,4-dihydroxyphenylglycol O-methyltransferase
S-Adenosyl-L-methionine:catechol O-methyltransferase (rxn03339): S-Adenosyl-L-methionine + Dihydroxymandelic acid <=> S-Adenosyl-homocysteine + H+ + Vanillylmandelic acid. EC 2.1.1.6; KEGG R04887; MetaCyc RXN-10916; also called 3,4-dihydroxymandelate O-methyltransferase
MB-COMT (membrane-bound form of catechol-O-methyltransferase) (rxn19265): S-Adenosyl-L-methionine + Catechols <=> S-Adenosyl-homocysteine + H+ + Guaiacols. EC 2.1.1.6; MetaCyc CATECHOL-O-METHYLTRANSFERASE-RXN; also called COMT I; COMT II; S-COMT (soluble form of catechol-O-methyltransferase); S-adenosyl-L-methionine:catechol O-methyltransferase
L-dopa O-methyltransferase (rxn19266): S-Adenosyl-L-methionine + L-Dopa <=> S-Adenosyl-homocysteine + H+ + 3-O-methyldopa. EC 2.1.1.6; MetaCyc RXN-10870
noradrenaline O-methyltransferase (rxn21210): S-Adenosyl-L-methionine + Arterenol <=> S-Adenosyl-homocysteine + H+ + L-Normetanephrine. EC 2.1.1.6; KEGG R02534; MetaCyc RXN-10906; also called S-Adenosyl-L-methionine:catechol O-methyltransferase; obsolete duplicate of rxn01838
adrenaline O-methyltransferase (rxn21213): S-Adenosyl-L-methionine + L-Adrenaline <=> S-Adenosyl-homocysteine + H+ + L-Metanephrine. EC 2.1.1.6; KEGG R02920; MetaCyc RXN-10909; also called S-Adenosyl-L-methionine:catechol O-methyltransferase; obsolete duplicate of rxn02088
RXN6666-7.e (rxn27001): S-Adenosyl-L-methionine + Dopamine <=> S-Adenosyl-homocysteine + H+ + 3-Methoxytyramine. EC 2.1.1.6; KEGG R04301; MetaCyc RXN6666-7; also called S-Adenosyl-L-methionine:catechol O-methyltransferase; obsolete duplicate of rxn02994
S-Adenosyl-L-methionine:nicotinate N-methyltransferase (rxn01262): S-Adenosyl-L-methionine + Niacin <=> S-Adenosyl-homocysteine + Gynesine. EC 2.1.1.7; KEGG R01721; MetaCyc NICOTINATE-N-METHYLTRANSFERASE-RXN; Rhea 20241, 20242, 20243, 20244; also called furanocoumarin 8-O-methyltransferase; furanocoumarin 8-methyltransferase; nicotinate N-methyltransferase
S-Adenosyl-L-methionine:histamine N-tele-methyltransferase (rxn01554): S-Adenosyl-L-methionine + Histamine <=> S-Adenosyl-homocysteine + H+ + 3-Methylhistamine. EC 2.1.1.8; KEGG R02155; MetaCyc HISTAMINE-N-METHYLTRANSFERASE-RXN; Rhea 19301, 19302, 19303, 19304; also called S-adenosylmethionine-histamine N-methyltransferase; histamine 1-methyltransferase; histamine N-methyltransferase; histamine methyltransferase
unnamed reaction (rxn44609): S-Adenosyl-L-methionine + Histamine => S-Adenosyl-homocysteine + H+. EC 2.1.1.8; MetaCyc HISTAMINE-N-METHYLTRANSFERASE-RXN; not balanced as written (MI:+:-1/C:-6/H:-12/N:-3|CI:-1)
R01235 (rxn05943): S-Adenosyl-L-methionine + Thiol <=> S-Adenosyl-homocysteine + H2S. EC 2.1.1.9; KEGG R01235; not balanced as written (MI:C:-1/H:-3/R:-1|CI:-2)
S-Adenosyl-L-methionine:thiol S-methyltransferase (rxn06815): Selenocysteine + Thiol <=> H2S + Se-Methylselenocysteine. EC 2.1.1.9; not balanced as written (MI:C:1/H:2/R:-1|CI:-1)
thiol S-methyltransferase (rxn27315): S-Adenosyl-L-methionine + Thiols <=> S-Adenosyl-homocysteine + H+ + Methyl-thioethers. EC 2.1.1.9; MetaCyc THIOL-S-METHYLTRANSFERASE-RXN; also called S-adenosyl-L-methionine:thiol S-methyltransferase; S-methyltransferase; TMT; thiol methyltransferase
unnamed reaction (rxn41101): S-Adenosyl-L-methionine + 2-furanmethanethiol <=> S-Adenosyl-homocysteine + H+ + 2-[(methylsulfanyl)methyl]furan. EC 2.1.1.9; MetaCyc RXN-13727
S-Adenosyl-L-methionine:L-homocysteine S-methyltransferase (rxn00452): S-Adenosyl-L-methionine + Homocysteine <=> S-Adenosyl-homocysteine + L-Methionine + H+. EC 2.1.1.10; KEGG R00650; MetaCyc HOMOCYSTEINE-S-METHYLTRANSFERASE-RXN; BiGG HCYSMT, MHT1, SAM4; Rhea 21820, 21821, 21822, 21823; also called homocysteine S-methyltransferase
S-methylmethionine homocysteine transmethylase (rxn08703): Homocysteine + S-Methyl-L-methionine <=> 2 L-Methionine + H+. EC 2.1.1.10; MetaCyc MMUM-RXN; BiGG HCYSMT2; Rhea 26337, 26338, 26339, 26340; also called Homocysteine Methyltransferase; L-homocysteine S-methyltransferase; S-adenosyl-L-methionine:L-homocysteine methyltransferase; S-adenosylmethionine homocysteine transmethylase
unnamed reaction (rxn45088): S-Adenosyl-L-methionine + Homocysteine => L-Methionine + H+. EC 2.1.1.10; MetaCyc HOMOCYSTEINE-S-METHYLTRANSFERASE-RXN; not balanced as written (MI:C:-14/H:-20/N:-6/O:-5/S:-1)
S-adenosyl-L-methionine:magnesium-protoporphyrin-IX O-methyltransferase (rxn02959): S-Adenosyl-L-methionine + Mg-protoporphyrin IX <=> S-Adenosyl-homocysteine + Mg-Protoporphyrin IX 13-monomethyl ester. EC 2.1.1.11; KEGG R04237; MetaCyc RXN-MG-PROTOPORPHYRIN-METHYLESTER-SYN; also called O-methyltransferase; S-adenosyl-L-methionine:magnesium-protoporphyrin-IX; magnesium protoporphyrin IX methyltransferase
magnesium protoporphyrin IX methyltransferase (rxn25973): S-Adenosyl-L-methionine + Mg-protoporphyrin IX <=> S-Adenosyl-homocysteine + Mg-Protoporphyrin IX 13-monomethyl ester. EC 2.1.1.11; KEGG R04237; MetaCyc RXN-MG-PROTOPORPHYRIN-METHYLESTER-SYN; also called O-methyltransferase; S-adenosyl-L-methionine:magnesium-protoporphyrin-IX; S-adenosyl-L-methionine:magnesium-protoporphyrin-IX O-methyltransferase; obsolete duplicate of rxn02959, rxn38512
magnesium protoporphyrin IX methyltransferase (rxn38512): S-Adenosyl-L-methionine + Mg-protoporphyrin IX <=> S-Adenosyl-homocysteine + Mg-Protoporphyrin IX 13-monomethyl ester. EC 2.1.1.11; KEGG R04237; MetaCyc RXN-MG-PROTOPORPHYRIN-METHYLESTER-SYN; also called O-methyltransferase; S-adenosyl-L-methionine:magnesium-protoporphyrin-IX; S-adenosyl-L-methionine:magnesium-protoporphyrin-IX O-methyltransferase; obsolete duplicate of rxn02959, rxn25973
S-Adenosyl-L-methionine:L-methionine S-methyltransferase (rxn00451): S-Adenosyl-L-methionine + L-Methionine <=> S-Adenosyl-homocysteine + S-Methyl-L-methionine. EC 2.1.1.12; dG'0 0.0 +/- 0.7 kcal/mol (eQuilibrator); KEGG R00649; MetaCyc METHIONINE-S-METHYLTRANSFERASE-RXN; Rhea 13761, 13762, 13763, 13764; also called S-adenosyl methionine:methionine methyl transferase; S-adenosylmethionine transmethylase; S-adenosylmethionine-methionine methyltransferase; methionine S-methyltransferase
S-Adenosyl-L-methionine:L-methionine S-methyltransferase (rxn03265): S-Adenosyl-L-methionine + Selenomethionine <=> S-Adenosyl-homocysteine + Se-Methylselenomethionine. EC 2.1.1.12; KEGG R04772; MetaCyc RXN-11062
5-Methyltetrahydrofolate:L-homocysteine S-methyltransferase (rxn00693): Homocysteine + 5-Methyltetrahydrofolate => L-Methionine + Tetrahydrofolate. EC 2.1.1.13; KEGG R00946; MetaCyc HOMOCYSMETB12-RXN; BiGG METS, METSMHPGLUT_b, METSr, MTHFB12D, U47; Rhea 11172, 11173, 11174, 11175; also called 5-methionine synthase; 5-methyltetrahydrofolate--homocysteine S-methyltransferase; 5-methyltetrahydrofolate--homocysteine s-methyltransferase; 5-methyltetrahydrofolate-homocysteine S-methyltransferase
5-methyltetrahydropteroyltri-L-glutamate:L-selenohomocysteine Se-methyltransferase (rxn16206): 5-Methyltetrahydropteroyltri-L-glutamate + Selenohomocysteine => Tetrahydropteroyltri-L-glutamate + Selenomethionine. EC 2.1.1.13, 2.1.1.14; KEGG R09365; Rhea 45016, 45017, 45018, 45019
5-methyltetrahydrofolate--homocysteine S-methyltransferase (rxn32052): Homocysteine + 5-Methyltetrahydrofolate => L-Methionine + Tetrahydrofolate. EC 2.1.1.13; KEGG R00946; MetaCyc HOMOCYSMETB12-RXN; BiGG METS, METSMHPGLUT_b, METSr, MTHFB12D, U47; Rhea 11172, 11173, 11174, 11175; also called 5-Methyltetrahydrofolate:L-homocysteine S-methyltransferase; 5-methionine synthase; 5-methyltetrahydrofolate-homocysteine S-methyltransferase; 5-methyltetrahydrofolate-homocysteine transmethylase; obsolete duplicate of rxn00693, rxn35345
Methionine Synthase (rxn33979): 5-Methyltetrahydrofolate + Homocysteine => L-Methionine + Tetrahydrofolate. EC 2.1.1.13
5-Methyltetrahydrofolate:L-homocysteine S-methyltransferase (rxn35345): Homocysteine + 5-Methyltetrahydrofolate => L-Methionine + Tetrahydrofolate. EC 2.1.1.13; KEGG R00946; MetaCyc HOMOCYSMETB12-RXN; BiGG METS, METSMHPGLUT_b, METSr, MTHFB12D, U47; Rhea 11172, 11173, 11174, 11175; also called 5-methionine synthase; 5-methyltetrahydrofolate--homocysteine S-methyltransferase; 5-methyltetrahydrofolate--homocysteine s-methyltransferase; 5-methyltetrahydrofolate-homocysteine S-methyltransferase; obsolete duplicate of rxn00693, rxn32052
unnamed reaction (rxn45139): Homocysteine + 5-METHYL-THF-GLU-N <=> L-Methionine + THF-GLU-N. EC 2.1.1.13; MetaCyc HOMOCYSMETB12-RXN
5-Methyltetrahydropteroyltri-L-glutamate:L-homocysteine S-methyltransferase (rxn03052): Homocysteine + 5-Methyltetrahydropteroyltri-L-glutamate => L-Methionine + Tetrahydropteroyltri-L-glutamate. EC 2.1.1.14; KEGG R04405; BiGG MET6, MHPGLUT, MTHPTGHM, MTHPTGHMr; Rhea 21196, 21197, 21198, 21199; also called 5-Methyltetrahydropteroyltri-L-glutamate:L-homocysteine; 5-methyltetrahydropteroyltriglutamate---homocysteine S-methyltransferase; 5-methyltetrahydropteroyltriglutamate--homocysteine methyltransferase; 5-methyltetrahydropteroyltriglutamate--homocysteine s-methyltransferase
tetrahydropteroyltriglutamate methyltransferase (rxn19900): Homocysteine + 5-Methyltetrahydropteroyltri-L-glutamate => L-Methionine + tetrahydropteroyl tri-L-glutamate. EC 2.1.1.14; MetaCyc HOMOCYSMET-RXN; also called 5-methyltetrahydropteroyltri-L-glutamate:L-homocysteine S-methyltransferase; 5-methyltetrahydropteroyltriglutamate--homocysteine S-methyltransferase; 5-methyltetrahydropteroyltriglutamate-homocysteine S-methyltransferase; MetE
RXN-12730.c (rxn23136): 5-Methyltetrahydropteroyltri-L-glutamate + Selenohomocysteine => Selenomethionine + tetrahydropteroyl tri-L-glutamate. EC 2.1.1.14; MetaCyc RXN-12730
Tetrahydropteroyltriglutamate methyltransferase (rxn27930): Homocysteine + 5-Methyltetrahydropteroyltri-L-glutamate => L-Methionine + tetrahydropteroyl tri-L-glutamate. EC 2.1.1.14; MetaCyc HOMOCYSMET-RXN; also called 5-methyltetrahydropteroyltri-L-glutamate:L-homocysteine S-methyltransferase; 5-methyltetrahydropteroyltriglutamate--homocysteine S-methyltransferase; 5-methyltetrahydropteroyltriglutamate-homocysteine S-methyltransferase; MetE; obsolete duplicate of rxn19900
5-methyltetrahydropteroyltriglutamate---homocysteine S-methyltransferase (rxn35284): Homocysteine + 5-Methyltetrahydropteroyltri-L-glutamate => L-Methionine + Tetrahydropteroyltri-L-glutamate. EC 2.1.1.14; KEGG R04405; BiGG MET6, MHPGLUT, MTHPTGHM, MTHPTGHMr; Rhea 21196, 21197, 21198, 21199; also called 5-Methyltetrahydropteroyltri-L-glutamate:L-homocysteine; 5-Methyltetrahydropteroyltri-L-glutamate:L-homocysteine S-methyltransferase; 5-methyltetrahydropteroyltriglutamate--homocysteine methyltransferase; 5-methyltetrahydropteroyltriglutamate--homocysteine s-methyltransferase; obsolete duplicate of rxn03052
S-Adenosyl-L-methionine:fatty-acid O-methyltransferase (rxn00982): S-Adenosyl-L-methionine + Carboxylic acid <=> S-Adenosyl-homocysteine + H+ + Fatty acid methyl ester. EC 2.1.1.15; KEGG R01349; Rhea 23012, 23013, 23014, 23015
fatty acid methyltransferase (rxn19692): S-Adenosyl-L-methionine + Fatty-Acids <=> S-Adenosyl-homocysteine + Fatty-Acid-Methyl-Esters. EC 2.1.1.15; MetaCyc FATTY-ACID-O-METHYLTRANSFERASE-RXN; also called S-adenosyl-L-methionine:fatty-acid O-methyltransferase; fatty acid O-methyltransferase; fatty-acid O-methyltransferase; not balanced as written (MI:C:1/H:1|CI:-1)
unnamed reaction (rxn45464): S-Adenosyl-L-methionine + Fatty-Acids <=> S-Adenosyl-homocysteine + H+ + Fatty acid methyl ester. EC 2.1.1.15; MetaCyc FATTY-ACID-O-METHYLTRANSFERASE-RXN
S-Adenosyl-L-methionine:unsaturated-phospholipid methyltransferase (methenylating) (rxn06372): S-Adenosyl-L-methionine + Phospholipid olefinic fatty acid <=> S-Adenosyl-homocysteine + H+ + Phospholipid methylene fatty acid. EC 2.1.1.16; KEGG R03410; also called (methenylating); S-Adenosyl-L-methionine:unsaturated-phospholipid methyltransferase
methylene-fatty-acyl-phospholipid synthase (rxn17416): S-Adenosyl-L-methionine + Phospholipid-Olefinic-Fatty-Acids <=> S-Adenosyl-homocysteine + H+ + CPD-8190. EC 2.1.1.16; MetaCyc 2.1.1.16-RXN; also called S-adenosyl-L-methionine:unsaturated-phospholipid methyltransferase (methenylating); unsaturated-phospholipid methyltransferase
S-Adenosyl-L-methionine:phosphatidylethanolamine N-methyltransferase (rxn06091): S-Adenosyl-L-methionine + Phosphatidylethanolamine <=> S-Adenosyl-homocysteine + H+ + Phosphatidyl-N-methylethanolamine. EC 2.1.1.17; KEGG R02056
S-adenosyl-L-methionine:phosphatidylethanolamine N-methyltransferase (rxn17417): S-Adenosyl-L-methionine + L-1-PHOSPHATIDYL-ETHANOLAMINE <=> S-Adenosyl-homocysteine + H+ + CPD-405. EC 2.1.1.17; MetaCyc 2.1.1.17-RXN; also called LMTase; PEMT; lipid methyl transferase; phosphatidylethanolamine N-methyltransferase
S-adenosyl-L-methionine:phosphatidylethanolamine N-methyltransferase (rxn17418): S-Adenosyl-L-methionine + L-1-PHOSPHATIDYL-ETHANOLAMINE <=> S-Adenosyl-homocysteine + H+ + CPD-405. EC 2.1.1.17; MetaCyc 2.1.1.17-RXN; also called LMTase; PEMT; lipid methyl transferase; phosphatidylethanolamine N-methyltransferase; obsolete duplicate of rxn17417
S-Adenosyl-L-methionine:1,4-alpha-D-glucan 6-O-methyltransferase (rxn06679): S-Adenosyl-L-methionine + 1,4-alpha-D-Glucooligosaccharide <=> S-Adenosyl-homocysteine + H+ + Oligosaccharide containing 6-methyl-D-glucose units. EC 2.1.1.18; KEGG R04396; MetaCyc POLYSACCHARIDE-O-METHYLTRANSFERASE-RXN; also called S-adenosyl-L-methionine:(1->4)-alpha-D-glucan 6-O-methyltransferase; acylpolysacharide 6-methyltransferase; polysaccharide O-methyltransferase; polysaccharide methyltransferase
Trimethylsulfonium:tetrahydrofolate N-methyltransferase (rxn01875): Tetrahydrofolate + Trimethylsulfonium <=> H+ + 5-Methyltetrahydrofolate + Methyl sulfide. EC 2.1.1.19; KEGG R02573; MetaCyc 2.1.1.19-RXN; Rhea 13693, 13694, 13695, 13696; also called Trimethylsulfonium--tetrahydrofolate N-methyltransferase; trimethylsulfonium-tetrahydrofolate N-methyltransferase; trimethylsulfonium-tetrahydrofolate methyltransferase
Trimethylsulfonium--tetrahydrofolate N-methyltransferase (rxn32702): Tetrahydrofolate + Trimethylsulfonium <=> H+ + 5-Methyltetrahydrofolate + Methyl sulfide. EC 2.1.1.19; KEGG R02573; MetaCyc 2.1.1.19-RXN; Rhea 13693, 13694, 13695, 13696; also called Trimethylsulfonium:tetrahydrofolate N-methyltransferase; trimethylsulfonium-tetrahydrofolate N-methyltransferase; trimethylsulfonium-tetrahydrofolate methyltransferase; trimethylsulfonium:tetrahydrofolate N-methyltransferase; obsolete duplicate of rxn01875